A compound

[Properties]
Formula: C21H17N2O3. Cl
Exact mass: 380.0928
Mol weight: 380.8243

The compound described above: Rhodamine 123
KEGG compound C11190

[Cross-references]
CAS: 62669-70-9
PubChem: 13371
ChEBI: 8828
NIKKAJI: J252.850I
